MRPL30 (mitochondrial ribosomal protein L30)
Signalling relations curated in SPIKE. Organism: Homo sapiens.

- Interacts with: TUBB (Y2H) [PMID 16169070]